# Proto-oncogene vav (VAV1, UniProt P15498)

Organism: Homo sapiens

## Regulation
Tyrosine-protein kinase ZAP-70 activates (+) Proto-oncogene vav
Tyrosine-protein kinase Fyn without Mg activates (+) Proto-oncogene vav
phosphoinositide (PIK) Complex activates (+) Proto-oncogene vav
Proto-oncogene vav activates (+) Activated Ras-related C3 botulinum toxin substrate 1

## Function
Couples tyrosine kinase signals with the activation of the Rho/Rac GTPases, thus leading to cell differentiation and/or proliferation.